A compound

Properties:
* Formula: C7H9NO3
* Exact mass: 155.0582
* Mol weight: 155.15

Reactions:
* this compound <=> (1R,6S)-6-Amino-5-oxocyclohex-2-ene-1-carboxylate (R09707, EC 5.3.3.17)
* 2-Amino-2-deoxyisochorismate + H2O <=> this compound + Pyruvate (R11463, EC 3.3.2.15)

Pathways:
* Phenazine biosynthesis (map00405)
* Metabolic pathways (map01100)
* Biosynthesis of secondary metabolites (map01110)

Modules:
* Pyocyanine biosynthesis, chorismate => pyocyanine (M00835)

Name of this compound: (5S,6S)-6-Amino-5-hydroxycyclohexa-1,3-diene-1-carboxylate
KEGG compound C19830
Also called: trans-2,3-Dihydro-3-hydroxyanthranilate; trans-2,3-Dihydro-3-hydroxyanthranilic acid; DHHA

Cross-references:
* PubChem: 135626297
* PDB-CCD: HHA[PDBj]
